Reaction: 1D-myo-inositol 1,4,5-trisphosphate + Dag hs 18 0 18 1 = Pail45p hs 18 0 18 1 + H2O
Not balanced or not checked.
Compounds:
- 1D-myo-inositol 1,4,5-trisphosphate (MNXM1103971; chebi:203600), C6H9O15P3, charge -6, SMILES O=P([O-])([O-])O[C@@H]1[C@H](O)[C@H](O)[C@@H](OP(=O)([O-])[O-])[C@H](OP(=O)([O-])[O-])[C@H]1O
- Dag hs 18 0 18 1 (MNXM146136; biggM:dag_hs_18_0_18_1)
- Pail45p hs 18 0 18 1 (MNXM147562; biggM:pail45p_hs_18_0_18_1)
- H2O (WATER; mnx:WATER), H2O, charge 0, SMILES [H]O[H]

The same reaction in each source database:
- BiGG: H+ + 1D myo Inositol 1 4 5 trisphosphate C6H9O15P3 + Dag hs 18 0 18 1[c] = H2O H2O + Pail45p hs 18 0 18 1[c]

Names: PI45PLC 18 0 18 1

Source identifiers: BiGG PI45PLC_18_0_18_1
MetaNetX MNXR102734
